Organism: Homo sapiens
Source: TRRUST v2
Content: regulatory links found by sentence-based text mining and checked by hand

Activated targets (194):
- ABCA1: PMID 11264984, 17887732, 10884428
- ABCB1: PMID 10644769, 7565762, 10860921, 8103518
- ABCB8: PMID 21046154
- ABCC3: PMID 17272513, 10772892
- ADAM10: PMID 21854868
- ADAM17: PMID 22705645, 19772640
- ADAM23: PMID 20851106
- ADGRE5: PMID 18329191
- ADIPOQ: PMID 12378384
- ADRA2B: PMID 15037199
- ALOX12: PMID 9164849, 14518567, 16118214
- ALOX5: PMID 19781662, 9062372, 10436859, 2251250
- APLNR: PMID 17309882
- APP: PMID 15673661, 8015372
- AR: PMID 15661808, 18430409, 10773882
- ARF6: PMID 19642173
- ATP2A2: PMID 17597815, 14613864
- ATP2A3: PMID 22851172
- ATP2C1: PMID 15955096
- B4GALT1: PMID 17557191
- B4GALT5: PMID 15263012, 16873896
- BACE1: PMID 21712774, 22275252, 15681800, 15857888
- BLMH: PMID 21190945
- BRD7: PMID 19111069, 16792505
- BSG (basigin (Ok blood group)): PMID 11814679, 20384626, 20629990
- CA9: PMID 16270297, 12615703
- CCL2: PMID 10644332, 12488502
- CCN2: PMID 12888575
- CCND1: PMID 19755513, 10908361, 11024050, 22334592, 22415074
- CCND2: PMID 9339900, 11160217
- CD14: PMID 17203216, 11698458
- CD151: PMID 20149781
- CD1D: PMID 22419072
- CD2AP: PMID 21604172
- CD44: PMID 12972613
- CD99 (CD99 molecule (Xg blood group)): PMID 17473187
- CDK4: PMID 19017637
- CDKN1B: PMID 12907235, 15064717, 16518840, 10542271, 15951157, 22415074
- CDKN2A: PMID 21830402, 10649433, 17370299
- CENPH: PMID 22682030
- CERS2: PMID 22169644
- CHST4: PMID 22446378
- CLDN3: PMID 17986852
- COL11A2: PMID 16734381
- CREM: PMID 21757709
- CTSL: PMID 11742542
- CXCL14 (C-X-C motif chemokine ligand 14): PMID 22382027
- CXCL5: PMID 11559712
- CYP1B1 (cytochrome P450 family 1 subfamily B member 1): PMID 12801909
- CYP27A1: PMID 11867220
- DBF4: PMID 12420215
- DHCR24: PMID 22431021
- DNASE2 (deoxyribonuclease 2, lysosomal): PMID 12694199
- DNMT3A: PMID 15362956
- DNMT3B: PMID 15362956
- EAPP: PMID 18588995
- EDNRB: PMID 16921166, 16623715
- EGR1: PMID 8349585, 10826704
- ELF4: PMID 15907486
- ELMO3: PMID 20127720
- ENG: PMID 21146604
- EPO: PMID 14741200
- ERBB2: PMID 12802284, 22553354
- ERVW-1: PMID 15888734
- EZR: PMID 19164283
- FAS: PMID 22084312, 10022897, 10871852, 9261184, 9300785
- FASLG: PMID 12655294, 14563113, 15004200
- FMR1: PMID 16500891, 10612627, 15175277, 9328468
- FOXM1: PMID 20372080
- FXR2: PMID 16886907
- GAST: PMID 15613302, 2566164
- GCLC: PMID 15342415, 18245173
- GFER: PMID 18513187
- GJA1: PMID 10421804, 19679555
- GRK2: PMID 12423667
- GSTP1: PMID 8557630
- H4C14: PMID 7779811
- HBEGF: PMID 22641673
- HCN2: PMID 19471099
- HCN4: PMID 19471099
- HDAC4: PMID 16280357
- HGF: PMID 9223667
- HMGA1: PMID 17510387, 22389255
- HPR: PMID 12088866
- HRAS: PMID 21931711, 3012774
- HSD17B1: PMID 9231796
- HSD17B11: PMID 21549806
- HSD3B1: PMID 8584035
- HTT: PMID 22399227
- IGF2: PMID 11327698, 10606246, 11336542, 9610618
- IGFBP3: PMID 12200149
- IL10: PMID 21309719, 11278848, 17202341
- IL6: PMID 18502099
- INSR: PMID 1311316, 16707431, 7983788
- IRF5: PMID 20127100
- IRS2: PMID 19755487, 19875459
- ITGA5: PMID 18775869
- ITGAD: PMID 10722744
- KCNQ2: PMID 20926649
- KCNQ3: PMID 20926649
- KIF2C: PMID 18440323
- KISS1: PMID 16260418, 16964286
- KLK3: PMID 15708372
- KRT16: PMID 12954631
- KRT19: PMID 10859317
- KRT5: PMID 12024040
- LDHA: PMID 9723176
- LDLR: PMID 16303770
- LEP (leptin): PMID 18559540
- LORICRIN: PMID 12200429
- LOXL4: PMID 18949373
- LRP5: PMID 20141633
- MACROD1: PMID 18206366
- MAT2A: PMID 11427482, 11124935
- MAT2B: PMID 11337507
- MDM2 (MDM2 proto-oncogene): PMID 15550242, 17214373, 17634539, 18026875, 23584477
- MICA: PMID 19139882
- MICB: PMID 19139882, 23527639
- MIF (macrophage migration inhibitory factor): PMID 18034423
- MMP11: PMID 22227581
- MMP14: PMID 15592504, 10721699, 17534446
- MMP2: PMID 21469139, 10506168, 15317818, 19853299, 21045016
- MMP9: PMID 19616522, 21963718, 11060311, 18357389, 7860222
- MMRN1: PMID 15631312
- MPO: PMID 17521322, 8662930, 12057865
- MTA1: PMID 21555589
- MUC2: PMID 12077147, 11212251
- MUC5AC: PMID 12077147
- MUC6: PMID 15979574
- NDUFV1: PMID 17786189
- NDUFV2: PMID 17786189
- NFKB1: PMID 20538607, 9151857
- NOS3: PMID 10713142, 12270858, 18624763, 15722551
- OPRM1: PMID 11675004, 17990281
- P4HA1: PMID 21829524
- PADI1 (peptidyl arginine deiminase 1): PMID 17851584
- PCK1: PMID 14744869
- PDIA2: PMID 8503862
- PGR: PMID 10894148
- PHGDH (phosphoglycerate dehydrogenase): PMID 18378410
- PLAUR: PMID 14660675, 11234878, 16261846, 17317820
- PON1 (paraoxonase 1): PMID 15380450
- PPL (periplakin): PMID 19583808
- PPP2R2B: PMID 20533062
- PRM1: PMID 18721868
- PRNP: PMID 18990686, 23131565
- PRSS50: PMID 18462069
- PTGIR: PMID 19118563
- PTHLH: PMID 8063775
- PTTG1: PMID 18339849, 14644503
- RARA: PMID 9626663
- RASSF1: PMID 19450668
- RECK: PMID 17828469, 16377629
- RECQL4: PMID 15674334, 10552928
- RELA: PMID 20538607, 11964305, 9151857, 8450395
- RETN: PMID 20360975
- RORA: PMID 14742449
- SERPINB5: PMID 17376297
- SERPINE1: PMID 15039136, 10880342, 11251188
- SIGIRR: PMID 21077278
- SKP2: PMID 19329185, 16969077
- SLC19A1: PMID 15652157
- SLC19A3: PMID 15217784, 23989004, 24525018
- SLC39A8: PMID 18556457
- SLC5A8: PMID 20082847
- SMPD1: PMID 10224156
- SOCS1: PMID 20644166
- SOX9: PMID 17289023
- SP3: PMID 16024108
- SPN: PMID 8055899
- SREBF1: PMID 20179320, 15462672
- STARD3: PMID 12802284
- TAF7: PMID 12364593, 11340078
- TERF2 (telomeric repeat binding factor 2): PMID 19783902
- TERT: PMID 18754863, 21132266, 21553143, 10637317, 14611815, 18093727, 19843528, 19912441
- TGFB1: PMID 9580699, 22415074, 2808430
- THBD (thrombomodulin): PMID 22406829, 11036068
- TIMP1: PMID 11830330, 15048879, 22415074
- TIMP3: PMID 15468069, 20056610
- TK1: PMID 10502302
- TLR2: PMID 18423053, 18583567
- TMPO (thymopoietin): PMID 19747485
- TNC (tenascin C): PMID 15001984, 10618716, 16245312
- TNFRSF10B: PMID 20515942, 18097593, 20354117
- TNFSF14: PMID 12215452
- UGCG: PMID 15342415
- UGDH: PMID 16002992, 12682078
- UGT1A4: PMID 19546240
- UTRN: PMID 11237613
- VAMP2: PMID 8774732
- VIM: PMID 12771217
- WT1: PMID 18064385
- XIAP: PMID 17121920
- YY1: PMID 22553354

Repressed targets (23):
- ABCC1 (ATP binding cassette subfamily C member 1 (ABCC1 blood group)): PMID 23765166
- AHR (aryl hydrocarbon receptor): PMID 16410262
- APEX1 (apurinic/apyrimidinic endodeoxyribonuclease 1): PMID 18208837, 7534297
- CCNA2 (cyclin A2): PMID 18368381
- CDK6 (cyclin dependent kinase 6): PMID 11297539
- CETP (cholesteryl ester transfer protein): PMID 10669650, 12730302
- EGFR (epidermal growth factor receptor): PMID 18202149, 10830317, 18575762, 19538880, 21464950
- EPOR (erythropoietin receptor): PMID 8521844, 23577103, 7659529
- HAS2 (hyaluronan synthase 2): PMID 21795679
- HYAL1 (hyaluronidase 1): PMID 18718911
- ID4 (inhibitor of DNA binding 4): PMID 9516472
- ITGAV (integrin subunit alpha V): PMID 23319049, 12136940
- ITGB3 (integrin subunit beta 3): PMID 23319049
- KDR (kinase insert domain receptor): PMID 16678129
- KRT14 (keratin 14): PMID 22911849
- P2RX4 (purinergic receptor P2X 4): PMID 11299224
- PRKCE (protein kinase C epsilon): PMID 24825907
- RGN (regucalcin): PMID 21526343
- SLC29A1 (solute carrier family 29 member 1 (Augustine blood group)): PMID 18064606
- SOD2 (superoxide dismutase 2): PMID 11853549, 18779124, 23500038
- TICAM1 (TIR domain containing adaptor molecule 1): PMID 14960149
- TNFSF10 (TNF superfamily member 10): PMID 21603612
- WIF1 (Wnt inhibitory factor 1): PMID 18701434

Targets reported both ways (12):
- MYCN (MYCN proto-oncogene, bHLH transcription factor): PMID 14567977, 21123453, 22815527
- AGTR1 (angiotensin II receptor type 1): PMID 22282354, 11072083, 15507319
- DNMT1 (DNA methyltransferase 1): PMID 19211935, 20570896, 19201992
- PTGS2 (prostaglandin-endoperoxide synthase 2): PMID 15767339
- VEGFA (vascular endothelial growth factor A): PMID 10581162, 12429844, 15217947, 15342781, 16540671, 16982770, 21115498, 11559575, 10816575, 11731421, 12560084, 14647449 and 3 more
- SOD1 (superoxide dismutase 1): PMID 8921911, 9867871, 11724400
- TNF (tumor necrosis factor): PMID 10688670, 10913190, 12759366
- MET (MET proto-oncogene, receptor tyrosine kinase): PMID 11910354, 21831840
- CDKN1A (cyclin dependent kinase inhibitor 1A): PMID 10878024, 12434298, 12665570, 14527674, 15033443, 15041706, 15961274, 17026958, 12773551, 18210215, 10506225, 10649433 and 5 more
- COL2A1 (collagen type II alpha 1 chain): PMID 12888570, 18065760
- POR (cytochrome p450 oxidoreductase): PMID 8660656, 10864447, 21900384
- HSD17B2 (hydroxysteroid 17-beta dehydrogenase 2): PMID 16807381, 18270252

Targets, direction not stated (243):
- SRY: PMID 9582429
- BACE2: PMID 15857888
- DDB2 (damage specific DNA binding protein 2): PMID 12527763
- IGFBP4 (insulin like growth factor binding protein 4): PMID 10342835
- CDH2: PMID 15541732
- CBS (cystathionine beta-synthase): PMID 11415440, 14670973, 20392694
- BTK: PMID 10362515
- GRIN1: PMID 15950782
- ADA: PMID 8127716
- GM2A: PMID 10987359
- BAG2: PMID 22146591
- KCNH2: PMID 17311278
- PELO: PMID 17669516
- NOS1 (nitric oxide synthase 1): PMID 12237165
- KCTD11: PMID 20591193
- TCN2: PMID 9774437
- SNAPC1: PMID 9644240
- PNOC: PMID 12062800
- FGFR3 (fibroblast growth factor receptor 3): PMID 22334592
- CXCL1: PMID 11112786, 7479086
- CTSB: PMID 10701774
- IGF1R: PMID 15345673
- ITGAX: PMID 7678251, 8649405
- CIC: PMID 18706393
- HMGA2: PMID 11802722
- USP7: PMID 7642633
- NR4A1: PMID 8961265
- MAOB: PMID 11259630, 20980443
- SNAP25: PMID 18194215
- SLC15A1: PMID 16616718
- CYP3A7: PMID 11495920
- C1QBP: PMID 11278463
- KIT: PMID 9834219
- NPY: PMID 2376581
- OAT: PMID 2373169
- MMP28: PMID 11574168
- SPP1: PMID 11126367
- COMP: PMID 11223338
- CYP19A1: PMID 15072557
- MPG: PMID 10563836
- MCTS1: PMID 12938157
- FES: PMID 8657143
- MUC4: PMID 11418607
- COL1A1: PMID 10082137, 10091149, 10775443, 12138160, 16564026, 7504695, 7590335
- PROM1: PMID 22945648
- CYP17A1: PMID 11379008, 11463853
- OXTR: PMID 22030357
- NF1: PMID 10435592, 14647436
- PTEN: PMID 22030357
- LSP1: PMID 9257843
- SLC7A5: PMID 17023546
- MME: PMID 14510963
- CHI3L1: PMID 12933821
- GDA: PMID 11369448
- LAMA1: PMID 17141338
- NR5A1: PMID 9013759
- TF: PMID 8548503
- PLAA: PMID 18291623
- PDGFB: PMID 22415074
- TBX21: PMID 17075044
- AMACR: PMID 19148275
- CD83: PMID 12182451
- SRC: PMID 19112177
- SQSTM1: PMID 9762895
- HNF4A: PMID 23307400
- APOC3 (apolipoprotein C3): PMID 7640286
- CDH3: PMID 19882246
- PSIP1: PMID 22019592, 23386123
- C4A (complement C4A (Chido/Rodgers blood group)): PMID 9574539
- KLF8: PMID 18353772
- ADH6: PMID 12004059
- ACVRL1: PMID 20587022
- TGFBR2: PMID 10982796, 11687969
- F7: PMID 9716591
- SLC4A2: PMID 23121767
- PADI3: PMID 16671893
- STAR: PMID 11111087, 15129808
- SCTR (secretin receptor): PMID 14645499
- SLC13A4: PMID 23485456
- FOS: PMID 9528985
- FUT4: PMID 23959823
- AREG: PMID 14742435
- LDHC: PMID 18930904
- E2F1: PMID 10446910
- PDHA1: PMID 8476854
- TPMT: PMID 20350137
- CYP2F1: PMID 15860659
- ALOX15B (arachidonate 15-lipoxygenase type B): PMID 15247906
- CBFB: PMID 9064279
- VDR: PMID 15664452
- NT5E: PMID 10428853
- CES1: PMID 11409902
- ITGB2: PMID 8670251
- ITGA2: PMID 11238113, 11313353
- PLAT: PMID 21437359, 9851700
- PTK6: PMID 11997104
- CFTR: PMID 16877677
- TINF2 (TERF1 interacting nuclear factor 2): PMID 9399940
- CYP3A4: PMID 15100175
- FBLN1: PMID 11829738
- NOL7: PMID 20206243
- CASP3: PMID 11773055
- CYP7A1: PMID 9875228
- EGF (epidermal growth factor): PMID 2833511
- PTN: PMID 10962555
- HBZ: PMID 22696638
- FGFBP1: PMID 10871606
- F10 (coagulation factor X): PMID 8567696
- ICAM1: PMID 15480988
- APAF1: PMID 15972851
- FBN1: PMID 23860323
- BTS1: PMID 9030974
- DDB1: PMID 12527763
- CDKN2B: PMID 10649433, 7592908
- CHGA: PMID 1819225
- ST6GAL1 (ST6 beta-galactoside alpha-2,6-sialyltransferase 1): PMID 10814704
- ATF2: PMID 2145272
- ODC1: PMID 10448078, 8132514
- ISG20: PMID 10871365
- BCL2: PMID 10542244
- FBP1: PMID 11023824
- FPGS: PMID 20072153
- BAX: PMID 11278953
- APOE: PMID 11229886
- LTF: PMID 10845904
- CDC42BPG (CDC42 binding protein kinase gamma): PMID 15194684
- IL2RB: PMID 9199305
- GIPR: PMID 16087722
- ASPN: PMID 21528154
- COL7A1: PMID 10980546, 9092567
- HLA-G (major histocompatibility complex, class I, G): PMID 11137218
- APOA1 (apolipoprotein A1): PMID 10829013
- TYMP: PMID 17805539
- HOXB7: PMID 12697323
- STK11: PMID 22412893, 23995788
- SCT: PMID 15118068
- CD163: PMID 10725797
- FOLR1: PMID 12566316
- PTGES: PMID 20688046
- IVL: PMID 15191537, 9512462
- SLC25A20: PMID 21130740
- TYMS: PMID 10875244, 9218479
- CRMP1: PMID 18524846
- RPS3A: PMID 12463423
- CCK: PMID 8561897
- HTR1A: PMID 8626793
- ABCG2: PMID 21465479
- LYZ: PMID 15504356
- FGL2: PMID 11170750
- PLAC1: PMID 19652226
- SPRY2: PMID 14644509
- ACO1: PMID 16886906
- UBC: PMID 19733223
- PDGFC (platelet derived growth factor C): PMID 15247255
- TBXA2R: PMID 18698092
- MYBL2: PMID 15922873
- MYC: PMID 2057364, 8355712
- SOX3: PMID 15656994
- CSNK2A1: PMID 19027835
- TFPI2 (tissue factor pathway inhibitor 2): PMID 12446683
- GH2: PMID 1427648
- C4B: PMID 9574539
- POLE2: PMID 11433027
- SLC39A1: PMID 19026724
- POLD1: PMID 11375983
- TGM4: PMID 10580145
- WAS: PMID 10066431
- GSPT1: PMID 22580340
- SCNN1B: PMID 11934701
- DMRT1: PMID 11870074
- LCAT: PMID 9610763
- PDE6B: PMID 11438531
- MNDA (myeloid cell nuclear differentiation antigen): PMID 8809111
- IL2 (interleukin 2): PMID 8814256
- PGLYRP2: PMID 16714290
- KRT18: PMID 10094831, 7537848
- LTC4S: PMID 10722737, 10919991
- DRG2: PMID 21296692
- BIRC5: PMID 17124180, 22334592
- FABP6: PMID 11684682
- SLC19A2: PMID 24525018
- CAT: PMID 11479230
- SLC3A2: PMID 17023546
- SLC9A2 (solute carrier family 9 member A2): PMID 11254504, 17561809
- NQO2: PMID 11154737, 15451063
- XPC (XPC complex subunit, DNA damage recognition and repair factor): PMID 19934262, 21507255
- F3: PMID 10707957, 8576248
- HSD11B2: PMID 17551100
- SNRPN: PMID 16116039
- SIRT1 (sirtuin 1): PMID 23843607
- LMO4: PMID 23291272
- CCL5: PMID 11259372
- CREB1: PMID 17937658
- PSEN1: PMID 10446206
- SYP: PMID 12492469
- PAX6: PMID 11574690
- CHRNB4: PMID 10771000
- AGT: PMID 12032593
- CXADR: PMID 22190856
- F2R: PMID 9494121
- ESR1: PMID 12237165, 21235772
- DPYSL2: PMID 15207709
- INPP5J: PMID 23443536
- BRCA1: PMID 19466541
- IGFBP1: PMID 2849945
- CAV1: PMID 10684646
- LPL (lipoprotein lipase): PMID 18793716, 9788252
- ME1: PMID 9872397
- IFNGR1 (interferon gamma receptor 1): PMID 11477089
- WRN: PMID 11896071
- IL3: PMID 8454603
- IMPDH2: PMID 7896827
- PDE6A: PMID 9770645
- COL18A1: PMID 11093745
- GPR39: PMID 17488974
- ACAN: PMID 12081893
- TNNI3: PMID 10652194
- LTBP4: PMID 23741501
- CENPW: PMID 20180024
- CYP3A5: PMID 11485307
- GDF5 (growth differentiation factor 5): PMID 24861163
- ATM: PMID 11466608
- UGT2B15: PMID 20070244
- DCK: PMID 20544528
- ADRB3: PMID 11316759
- SGPL1: PMID 21184844
- MGMT: PMID 22675172
- ADRA1A: PMID 10520459
- BDKRB1: PMID 10842322
- TGFA: PMID 10828826
- SLC31A1: PMID 20159940
- CD28: PMID 10510368
- POLD2: PMID 10978529
- PLAU: PMID 10361124
- TH: PMID 20124442
- GATA3: PMID 15486968
- CYP7B1: PMID 11470525
- MYBL1: PMID 10951586
- NKX2-1: PMID 10684967
- FGFR1: PMID 23569208
- NFKB2: PMID 7541912
- SMARCA1 (SNF2 related chromatin remodeling ATPase 1): PMID 18243132
- TIMP2: PMID 10764764

Transcription factor: SP1 (Sp1 transcription factor)
